A compound

Properties:
- Formula: C36H58O9
- Exact mass: 634.4081
- Mol weight: 634.84

Reactions:
- UDP-glucuronate + Soyasapogenol B <=> UDP + this compound (R09636, EC 2.4.1.262)
- UDP-alpha-D-galactose + this compound <=> UDP + Soyasaponin III (R09753, EC 2.4.1.272)

This compound is Soyasapogenol B 3-O-D-glucuronide.
KEGG compound C19763
Also called: Soyasapogenol B 3-O-beta-D-glucuronide

Cross-references:
- PubChem: 135626230
